Compound: (11Z)-Hexadec-11-enoyl-CoA
KEGG compound C20998

Properties:
* Formula: C37H64N7O17P3S
* Exact mass: 1003.3292
* Mol weight: 1003.93

Reactions:
* (11Z)-Hexadec-11-enoyl-CoA + Reduced acceptor + Oxygen <=> (10E,12Z)-Hexadeca-10,12-dienoyl-CoA + Acceptor + 2 H2O (R11004, EC 1.14.19.15)

Cross-references:
* PubChem: 254741456
